Tropine (cpd00544) in ModelSEED biochemistry

formula C8H16NO, charge 1, mass 141.0; SMILES C[NH+]1[C@@H]2CC[C@H]1C[C@@H](O)C2; InChIKey CYHOMWAPJJPNMW-JIGDXULJSA-O

Synonyms: (1R,3R,5S)-3-hydroxy-8-methyl-8-azabicyclo[3.2.1]octan-8-ium; (3-endo,8-syn)-3-hydroxy-8-methyl-8-azoniabicyclo[3.2.1]octane; 3alpha-Tropanol

KEGG C00729; MetaCyc TROPINE; ChEBI 57554

Formed in:
- H2O + Atropine => H+ + Tropine + Tropate (rxn02542, EC 3.1.1.10)
- H2O + Daturine => H+ + Tropine + Tropate (rxn02543)
- Littorine => Tropine + PLCT (rxn12079, EC 2.3.1.-)
Consumed in:
- NADP + Tropine <=> NADPH + H+ + Tropinone (rxn02033, EC 1.1.1.206)
- Tropine <=> Acetyltropine (rxn04566, EC 2.3.1.-)
- Tropine + Acyl-CoA <=> CoA + Tropine ester (rxn14268, EC 2.3.1.185)
- Acetyl-CoA + Tropine <=> CoA + Acetyltropine (rxn14332, EC 2.3.1.185)
- Tropine + phenyllactatyl-CoA => CoA + 6 H+ + Littorine (rxn24723, EC 2.3.1.185)
- Tropine + ACYL-COA <=> CoA + O-acyltropines (rxn25486, EC 2.3.1.185)
- Tropine + (R)-Phenyllactyl-CoA <=> CoA + Littorine (rxn39900)
- Tropine + an acyl-CoA <=> CoA + O-acyltropine (rxn49688)
- Tropine + (R)-3-(phenyl)lactate glucoside <=> D-Glucose + Littorine (rxn60465)